Pathway figure: Microbiota signalling to the host circadian and metabolic systems occurs via both contact-dependent mechanisms and contact-independent mechanisms
Paper: Circadian rhythms and the gut microbiota: from the metabolic syndrome to cancer. Faraz Bishehsari, et al. Nat Rev Endocrinol. ;16(12):731-739. PMC8085809, F2
Candidate Homo sapiens genes, from OCR of the figure and alias matching: IL22, NF2, FAS, PYY

Caption: Pattern recognition receptors (PRRs) on intestinal epithelial cells and immune cells represent a contact-dependent signalling pathway where the activation of PRRs eventually leads to alterations in gene expression via nuclear receptors (such as nuclear factor, IL-3-regulated (NFIL3)), epigenetic alterations or other mechanisms (contact-dependent mechanism). Bacterial products (for example, metabolites) are responsible for contact-independent mechanisms; of these, bacterial fermentation of fibre and the production of short-chain fatty acids (SCFAs) regulate satiety and the function of metabolic organs (liver, pancreas and adipose tissue). FFARs, free fatty acid receptors; GLP1, glucagon-like peptide 1; MyD88, myeloid differentation primary response protein 88; NLRs, NOD-like receptors; PYY, peptide YY; TLRs,Toll-like receptors.
